Relations of Homo sapiens BCAP29 in Comparative Toxicogenomics Database, through Pathway Commons
Pathway Commons computed the links between genes from records about chemicals. Many just mean that two genes share a chemical or a treatment in the cited papers.

BCAP29 has its expression controlled by NOG [PMID 27188386].
BCAP29 is affected by 17beta-hydroxy-5alpha-androstan-3-one [PMID 29581250]; 2-methylcholine [PMID 21179406]; FR900359 [PMID 37730182]; aflatoxin B1 [PMID 27153756]; all-trans-retinoic acid [PMID 23724009]; benzo[a]pyrene [PMID 27901495]; calcitriol [PMID 21592394]; cinnamaldehyde [PMID 19524605]; copper(II) sulfate [PMID 19549813]; dicrotophos [PMID 28302478]; dorsomorphin [PMID 27188386]; doxorubicin [PMID 29803840]; fluvastatin [PMID 16996129]; hydrogen peroxide [PMID 21179406]; isotretinoin [PMID 20436886]; methyl methanesulfonate [PMID 23649840]; methylarsonous acid [PMID 24625837]; ozone [PMID 35430440]; pinosylvin [PMID 23333577]; protein kinase inhibitor [PMID 28003376]; silicon dioxide [PMID 25895662]; sulindac [PMID 11906190]; sunitinib [PMID 31533062]; testosterone [PMID 21592394]; valproic acid [PMID 23179753, 25979313, 26272509, 27188386, 29154799].
BCAP29 is affected by xylitol [PMID 32275922]; zoledronic acid [PMID 16996129].